phaeomelanin
Mus musculus, Comparative Toxicogenomics Database, MeSH C016042

Interactions in context:
- A gene affects the chemical synthesis of phaeomelanin (PMID 8125260)
- A gene mutant form affects the chemical synthesis of and affects the localization of phaeomelanin (PMID 8125260)
- A protein affects the chemical synthesis of phaeomelanin (PMID 8575618)
- MC1R gene mutant form results in increased chemical synthesis of phaeomelanin (PMID 24975581)
